One subsystem of iY75_1357, a genome-scale metabolic model of Escherichia coli str. K-12 substr. W3110: 10 reactions and 13 genes.

reaction | equation | compartment | EC | gene rule | PMID
Alanine racemase | L-Alanine <-> D-Alanine | cytosol | 5.1.1.1 | Y7U_RS06205 or alr [Y7U_RS21070] | -
D-Amino acid dehydrogenase | D-Alanine + Flavin adenine dinucleotide oxidized + H2O -> Flavin adenine dinucleotide reduced + Ammonium + Pyruvate | cytosol | 1.4.99.1 | Y7U_RS06200 | -
L-alanine transaminase | 2-Oxoglutarate + L-Alanine <-> L-Glutamate + Pyruvate | cytosol | 2.6.1.2 | Y7U_RS11995 or Y7U_RS12450 | -
Aspartate transaminase | 2-Oxoglutarate + L-Aspartate <-> L-Glutamate + Oxaloacetate | cytosol | 2.6.1.1 | Y7U_RS04815 | -
L-asparaginase | L-Asparagine + H2O -> L-Aspartate + Ammonium | periplasm | 3.5.1.38, 3.5.5.4, 3.5.1.1 | ansB [Y7U_RS15340] | -
Valine-pyruvate aminotransferase | 3-Methyl-2-oxobutanoate + L-Alanine -> Pyruvate + L-Valine | cytosol | 2.6.1.66 | avtA [Y7U_RS19275] | -
Asparagine synthase (glutamine-hydrolysing) | L-Aspartate + ATP + L-Glutamine + H2O -> AMP + L-Asparagine + L-Glutamate + H+ + Diphosphate | cytosol | 6.3.5.4 | asnB [Y7U_RS03485] | -
L-asparaginase | L-Asparagine + H2O -> L-Aspartate + Ammonium | cytosol | 3.5.1.38, 3.5.5.4, 3.5.1.1 | ansA [Y7U_RS09265] or Y7U_RS04305 | -
Asparagine synthetase | L-Aspartate + ATP + Ammonium -> AMP + L-Asparagine + H+ + Diphosphate | cytosol | 6.3.1.1, 6.3.5.4 | Y7U_RS18330 | -
L-aspartase | L-Aspartate -> Fumarate + Ammonium | cytosol | 4.3.1.1 | aspA [Y7U_RS21535] | -

Subsystem: Alanine and Aspartate Metabolism